Ly6g6d (MGI:MGI:2148931)
GO-CAM causal activity model. Organism: Mus musculus.

Annotated activities:
- Ly6g6d has acetylcholine receptor inhibitor activity [direct assay: PMID 26276394]
- Ly6g6d acts causally upstream of or within acetylcholine receptor signaling pathway [direct assay: PMID 26276394]